Ornithine biosynthesis

Organism: Oryza sativa
Source: Plant Reactome R-OSA-1119539; GO: L-ornithine biosynthetic process (GO:0006592)

ornithine biosynthesis: Synthesis of L-ornithine from L-glutamate via N-acetylated intermediates
Developed by Gramene.org

Parent pathway: Amino acid biosynthesis

Steps in order:

Step 1. L-Glu converts to NAcGlu
Equation: L-Glu + Ac-CoA => NAcGlu + CoA-SH
Location: plastid stroma
Catalyst: Aminoacid-N-acetyltransferase (Os03g0431200), L-glutamate N-acetyltransferase activity, acting on acetyl-CoA as donor (EC 2.3.1.1)
L-glutamate is converted to N-acetyl-L-glutamate by enzymatic activity of amino-acid N-acetyltransferase.
Where:
  L-Glu = L-glutamate(1-)
  Ac-CoA = acetyl-CoA(4-)
  NAcGlu = N-acetyl-L-glutamic acid
  CoA-SH = coenzyme A(4-)
Leads to: step 2

Step 2. Conversion of NAcGlu to N-acetylglutamyl phosphate
Equation: NAcGlu + ATP => N-acetylglutamyl-phosphate + ADP
Location: plastid stroma
Catalyst: Acetylglutamate kinase, acetylglutamate kinase activity (EC 2.7.2.8)
N-acetyl-L-glutamate is converted to N-acetylglutamyl-phosphate by enzymatic activity of acetylglutamate kinase.
Where:
  N-acetylglutamyl-phosphate = N-acetyl-L-gamma-glutamyl phosphate
  Acetylglutamate kinase = any of acetylglutamate kinase (LOC_Os02g44000), acetylglutamate kinase (Os04g0550500)
Leads to: step 3

Step 3. Conversion of N-acetylglutamyl phosphate to N-acetyl-L-glutamate-5-semialdehyde
Equation: N-acetylglutamyl-phosphate + NADPH => N-acetyl-L-glutamate 5-semialdehyde + NADP+ + Pi
Location: plastid stroma
Catalyst: N-acetyl-gamma-glutamyl-phosphate reductase, N-acetyl-gamma-glutamyl-phosphate reductase (NADP+) activity (EC 1.2.1.38)
N-acetylglutamyl-phosphate is converted to N-acetyl-L-glutamate 5-semialdehyde by enzymatic activity of N-acetyl-gamma-glutamyl-phosphate reductase.
Where:
  N-acetyl-L-glutamate 5-semialdehyde = 2-acetamido-5-oxopentanoic acid
  N-acetyl-gamma-glutamyl-phosphate reductase = any of N-acetyl-gamma-glutamyl-phosphate reductase (LOC_Os10g35170), N-acetyl-gamma-glutamyl-phosphate reductase (Os03g0617900)
Leads to: step 4

Step 4. Conversion of L-Glu to N-acetyl-L-ornithine
Equation: L-Glu + N-acetyl-L-glutamate 5-semialdehyde => N-acetyl-L-ornithine + 2OG
Location: plastid stroma
Catalyst: acetylornithine transaminase, aspartate-semialdehyde dehydrogenase (NADP+) activity (EC 1.2.1.11)
N-acetyl-L-glutamate 5-semialdehyde is converted to N-acetyl-L-ornithine by enzymatic activity of acetylornithine aminotransferase.
Where:
  N-acetyl-L-ornithine = N(2)-acetyl-L-ornithine
  2OG = 2-oxoglutarate(2-)
  acetylornithine transaminase = any of acetylornithine transaminase (LOC_Os05g03830), acetylornithine transaminase (LOC_Os07g27780)
Leads to: step 5
Leads on, in another pathway, to: Synthesis of L-Ornithine catalyzed by acetyltransferase (in Arginine biosynthesis)

Step 5. Synthesis of L-Ornithine catalyzed by deacetylase
Equation: N-acetyl-L-ornithine + H2O => L-Orn + CH3COO-
Location: plastid stroma
Catalyst: Acetylornithine deacetylase (Os02g0690800), acetylornithine deacetylase activity (EC 3.5.1.16)
N-acetyl-L-ornithine is converted to L-ornithine by enzymatic activity of an unknown gene product.
Where:
  L-Orn = L-ornithinium(1+)
  CH3COO- = acetic acid
Leads on, in another pathway, to: Conversion of L-Ornithine to L-citrulline (in Arginine biosynthesis); ornithine carbamoyltransferase (in Proline biosynthesis V (from arginine)); ornithine carbamoyltransferase (L-ornithine to L-citrulline) (in Citrulline biosynthesis)

Genes (8): LOC_Os02g44000, LOC_Os05g03830, LOC_Os07g27780, LOC_Os10g35170, Os02g0690800, Os03g0431200, Os03g0617900, Os04g0550500